Complex: Cdt1-Geminin complex
Species: Homo sapiens
Database: CORUM
Functions: regulation of DNA replication
Purification: x-ray crystallography
Reference: PMID 19906994

Subunits (2):
- CDT1 (chromatin licensing and DNA replication factor 1): DNA replication factor Cdt1
- GMNN (geminin DNA replication inhibitor): Geminin; 2 copies
